Pathway figure: Model for commensal bacteria-induced ERK pathway signaling via FPR-dependent redox modulation of DUSP3
Paper: Enteric Commensal Bacteria Induce Extracellular Signal-regulated Kinase Pathway Signaling via Formyl Peptide Receptor-dependent Redox Modulation of Dual Specific Phosphatase 3. Christy C. Wentworth, et al. J Biol Chem. 2011 Nov 4;286(44):38448-38455. PMC3207424, FIGURE 6
Automatic matches of the figure's words to Homo sapiens gene names (unchecked): DUSP3, MAPK3, FPR1, MAPK1
